Abcc1, ATP-binding cassette, sub-family C (CFTR/MRP), member 1 (Mus musculus)

Lipid-related gene in the LIPID MAPS Proteome Database (LMP005578). Gene ID 17250. UniProt O35379.

Synonyms: Abcc1a; Abcc1b; MRP; Mdrap; Mrp1
Map Location: 16 A1 16
Summary: The membrane-associated protein encoded by this gene is a member of the superfamily of ATP-binding cassette (ABC) transporters. ABC proteins transport various molecules across extra- and intra-cellular membranes. ABC genes are divided into seven distinct subfamilies (ABC1, MDR/TAP, MRP, ALD, OABP, GCN20, White). This full transporter is a member of the MRP subfamily which is involved in multi-drug resistance. This protein plays an essential role in the defense against toxic compounds and serves as the major high-affinity transporter of leukotriene C4. The encoded protein may also play an essential role in steroid hormone homeostasis as a transporter for steroid hormones and their metabolites. [provided by RefSeq, Nov 2011]
Similarity: Belongs to the ABC transporter superfamily.
Similarity: Contains ABC transmembrane type-1 domains.
Similarity: Contains ABC transmembrane type-domains.
GO function: ATPase activity, coupled to transmembrane movement of substances (IEA); ATP binding (IEA)
GO component: extracellular vesicular exosome (IEA); integral component of plasma membrane (IDA)
Domains: AAA+ ATPase domain; ABC transporter type 1, transmembrane domain; ABC transporter, conserved site; ABC_transporter-like; Multi drug resistance-associated protein; P-loop containing nucleoside triphosphate hydrolase